Organism: Homo sapiens

Causal relations, from stimulus to outcome:
Uridylate-specific endoribonuclease (Replicase polyprotein 1ab, Severe acute respiratory syndrome-related coronavirus) down-regulates the activity of EIF2AK2 (indirect).
  Evidence (PMID 28158275; Homo sapiens): Here we show that the coronavirus endonuclease (EndoU) activity is key to prevent early induction of double-stranded RNA (dsRNA) host cell responses. Replication of EndoU-deficient coronaviruses is greatly attenuated in vivo and severely restricted in primary cells even during the early phase of the infection. Collectively our results demonstrate that the coronavirus EndoU efficiently prevents simultaneous activation of host cell dsRNA sensors, such as Mda5, OAS and PKR. It is thus tempting to propose that viral dsRNA represents the natural substrate of the coronavirus EndoU. However, it remains to be determined which kind of viral dsRNA is cleaved by the EndoU or triggers Mda5, OAS, and PKR activation.

Host translation inhibitor nsp1 (Replicase polyprotein 1ab, Severe acute respiratory syndrome coronavirus 2) up-regulates Apoptosis (phenotype) (indirect).
  Evidence (PMID 33188728; Homo sapiens, NCI-H1299 cell): We present here data demonstrating that among all viral proteins, Nsp1 causes the most severe viability reduction in the cells of human lung origin. We found that introduction of Nsp1, but not other viral proteins, induced apoptosis in H1299 cells

Host translation inhibitor nsp1 (Replicase polyprotein 1ab, Severe acute respiratory syndrome coronavirus 2) down-regulates the activity of 40S cytosolic small ribosomal subunit (complex) by binding.
  Evidence (PMID 33188728; Homo sapiens, NCI-H1299 cell): Our structure of the SARS-CoV-2 Nsp1 protein bound to the 40S ribosomal subunit establishes a mechanistic basis of the cellular effects of Nsp1, revealing a multifaceted mechanism of inhibition of the host protein synthesis at the initiation stage by the virusThis shows that Nsp1 not only plugs the mRNA entry channel but also keeps the 40S subunit in a conformation that is incompatible with mRNA loading.

S (Spike glycoprotein, Severe acute respiratory syndrome-related coronavirus) up-regulates Apoptosis (phenotype) (indirect).
  Evidence (PMID 16310778; Chlorocebus aethiops, Vero cell): We demonstrated that the adenovirus-mediated over-expression of SARS-CoV spike (S) protein and its C-terminal domain (S2) induce apoptosis in Vero E6 cells in a time- and dosage-dependent manner

S (Spike glycoprotein, Severe acute respiratory syndrome-related coronavirus) up-regulates the activity of EIF2AK3 (indirect).
  Evidence (PMID 16940539; Homo sapiens): SARS-CoV S protein specifically activated PERK but did not significantly affect IRE1/XBP1 or ATF6.

S (Spike glycoprotein, Severe acute respiratory syndrome-related coronavirus) increases the expression of HSPA5 by transcriptional regulation (indirect).
  Evidence (PMID 16940539; Homo sapiens): Perturbation of the function of endoplasmic reticulum (ER) causes stress leading to the activation of cell signaling pathways known as the unfolded protein response (UPR). Severe acute respiratory syndrome (SARS) coronavirus (SARS-CoV) uses ER as a site for synthesis and processing of viral proteins. In this report, we demonstrate that infection with SARS-CoV induces the UPR in cultured cells. A comparison with M, E, and NSP6 proteins indicates that SARS-CoV spike (S) protein sufficiently induces transcriptional activation of several UPR effectors, including glucose-regulated protein 78 (GRP78), GRP94, and C/EBP homologous protein.

S (Spike glycoprotein, Severe acute respiratory syndrome-related coronavirus) represses the expression of ATF6 by transcriptional regulation (indirect).
  Evidence (PMID 31226023; Homo sapiens): Activation of the ATF6 pathway by HCoV infection is less studied, and most studies have relied on indirect methods, such as luciferase reporter, due to the lack of a specific antibody. No ATF6 cleavage was detected in cells infected with SARS-CoV, and overexpression of SARSCoV S protein failed to activate ATF6 luciferase reporter.

S (Spike glycoprotein, Severe acute respiratory syndrome-related coronavirus) increases the expression of DDIT3 by transcriptional regulation (indirect).
  Evidence (PMID 16940539; Homo sapiens): Perturbation of the function of endoplasmic reticulum (ER) causes stress leading to the activation of cell signaling pathways known as the unfolded protein response (UPR). Severe acute respiratory syndrome (SARS) coronavirus (SARS-CoV) uses ER as a site for synthesis and processing of viral proteins. In this report, we demonstrate that infection with SARS-CoV induces the UPR in cultured cells. A comparison with M, E, and NSP6 proteins indicates that SARS-CoV spike (S) protein sufficiently induces transcriptional activation of several UPR effectors, including glucose-regulated protein 78 (GRP78), GRP94, and C/EBP homologous protein.

E (Envelope small membrane protein, Severe acute respiratory syndrome-related coronavirus) down-regulates the activity of ERN1 (indirect).
  Evidence (PMID 22028656; Chlorocebus aethiops, Vero cell): SARS-CoV E protein down-regulated the signaling pathway inositol-requiring enzyme 1 (IRE-1) of the unfolded protein response, but not the PKR-like ER kinase (PERK) or activating transcription factor 6 (ATF-6) pathways, and reduced cell apoptosis.

E (Envelope small membrane protein, Severe acute respiratory syndrome-related coronavirus) up-regulates Apoptosis (phenotype) (indirect).
  Evidence (PMID 16048439; Homo sapiens, JURKAT cell): Overexpression of SARS-CoV E protein in T-cells promoted apoptosis

Exosome_Complex (complex: magnesium(2+), EXOSC10, EXOSC9, EXOSC2, EXOSC7, EXOSC6, DIS3L, EXOSC8, EXOSC4, EXOSC5, EXOSC3, EXOSC1) up-regulates the quantity of XBP1 by relocalization.
  Evidence (PMID 30319453; Homo sapiens): When the ER stress-induced unfolded protein response (UPR) is activated, the X-box binding protein 1 (XBP1) mRNA is spliced by inositol-requiring enzyme-1α (IRE1α) to produce the spliced form of XBP1 (sXBP1). In the present study, we found that sXBP1 mRNA in the cell may be incorporated into the exosomes and was released extracellularly. Spliced form of XBP1 mRNA was incorporated into the exosomes of HEK293T cells, which overexpress IRE1α. We found that one of the ER stress signal-induced transcripts, sXBP1, was incorporated into the exosomes. Our results suggest that exosomes may play a vital role in the extracellular release of ER stress signals.

Viral_dsRNA (stimulus) up-regulates EIF2AK2 (indirect).
  Evidence (PMID 31226023; Homo sapiens): PKR is an interferon-stimulated gene (ISG) activated by binding of double-stranded RNA (dsRNA), a common intermediate during the replication of DNA and RNA viruses.

ERN1 (Serine/threonine-protein kinase/endoribonuclease IRE1) up-regulates the activity of ERN1 by phosphorylation at Tyr628 (EHPNVIRyFCTEKDR).
  Evidence (PMID 25968568; in vitro): IRE1 transduces the unfolded protein response by splicing XBP1 through its C-terminal cytoplasmic kinase-RNase region. IRE1 autophosphorylation is coupled to RNase activity through formation of a back-to-back dimer, although the conservation of the underlying molecular mechanism is not clear from existing structures.

ERN1 increases the expression of XBP1 by post transcriptional regulation.
  Evidence (PMID 31226023; Homo sapiens): Upon activation by oligomerization and autophosphorylation, the cytosolic RNase domain of IRE1 mediates an unconventional splicing of the mRNA of X-box-binding protein 1 (XBP1). The spliced and frameshifted transcript encodes XBP1S, a bZIP transcription factor inducing the expression of numerous UPR effector genes that enhance ER folding capacity.

ERN1 down-regulates the activity of JNK (protein family) (indirect).
  Evidence (PMID 31226023; Homo sapiens): The kinase activity of IRE1 also activates a signaling cascade that ultimately activates c-Jun N-terminal kinase (JNK)

HSPA5 (Endoplasmic reticulum chaperone BiP) down-regulates the activity of ERN1 by binding.
  Evidence (PMID 31226023; Homo sapiens): Besides being activated like PERK via dissociation of GRP78, IRE1 is also activated by direct binding of the unfolded protein to its N-terminal luminal domain

HSPA5 down-regulates the activity of ATF6 by binding.
  Evidence (PMID 31226023; Homo sapiens): Similar to PERK and IRE1, ATF6 is activated by ER stress-induced dissociation from GRP78

HSPA5 down-regulates the activity of EIF2AK3 by binding.
  Evidence (PMID 31226023; Homo sapiens): In the stressed ER, protein chaperone GRP78 binds to unfolded proteins and dissociates from the luminal domain of PERK, leading to oligomerization and activation of PERK by autophosphorylation.

XBP1 (X-box-binding protein 1) down-regulates Unfolded_Proteins (stimulus) (indirect).
  Evidence (PMID 15598891; Homo sapiens): ATF6 and XBP1 are transcription factors activated specifically in response to endoplasmic reticulum (ER) stress. Three cis-acting elements capable of binding to ATF6, XBP1 or both have been identified to date, namely ER stress-response element (ERSE), unfolded protein response element (UPRE) and ERSE-II. ERSE controls the expression of ER-localized molecular chaperones such as BiP that can refold unfolded proteins in the ER; transcription from ERSE is fully activated by ATF6 even in the absence of XBP1. In contrast, transcription from UPRE depends solely on XBP1 and it has been suggested that UPRE may control the expression of components of the ER-associated degradation system that can degrade unfolded proteins in the ER.

ATF6 (Cyclic AMP-dependent transcription factor ATF-6 alpha) increases the expression of HSPA5 by transcriptional regulation.
  Evidence (PMID 14973138; Homo sapiens, HeLa cell): Accordingly, N-terminal fragments of each ATF6 isoform (N-ATF6α and N-ATF6β) were overexpressed in HeLa cells and the effects on GRP78 induction were assessed. When expressed at similar levels, N-ATF6α conferred ∼200-fold greater GRP78 promoter activation than N-ATF6β.

ATF6 increases the expression of DDIT3 by transcriptional regulation.
  Evidence (PMID 31226023; Homo sapiens): Apart from ER protein chaperones, ATF6 also induces the expression of CHOP and XBP1, thereby connecting the three UPR branches into an integrated signaling network

ATF6 increases the expression of XBP1 by transcriptional regulation.
  Evidence (PMID 31226023; Homo sapiens): Apart from ER protein chaperones, ATF6 also induces the expression of CHOP and XBP1, thereby connecting the three UPR branches into an integrated signaling network

ATF6 up-regulates the activity of ATF6 by binding.
  Evidence (PMID 12805554; in vitro): E4BP4, ATF-6, OASIS, and XBP-1 all formed strong homodimeric associations on the array Transcription factor dimerization can increase the selectivity of protein-DNA interactions and generate a large amount of DNA binding diversity from a relatively small number of proteins

EIF2AK2 (Interferon-induced, double-stranded RNA-activated protein kinase) up-regulates EIF2AK2 by phosphorylation at Thr90 (SPLLLTTtNSSEGLS), Thr258 (DMKETKYtVDKRFGM), Ser83 (NKEKKAVsPLLLTTT), Thr89 (VSPLLLTtTNSSEGL), Thr88 (AVSPLLLtTTNSSEG), Ser242 (NQRKAKRsLAPRFDL), Thr255 (DLPDMKEtKYTVDKR).
  Evidence (PMID 11152499; Homo sapiens): Taken together, these results show that pkr is autophosphorylated on serine 83 and threonines 88, 89, and 90, that this autophosphorylation may enhance kinase activation, and that the inhibition of pkr by hcv e2 is not solely due to duplication of and competition with these autophosphorylation sites.
  Evidence (PMID 11152499; Homo sapiens): We previously identified four autophosphorylated amino acids and elucidated their participation in pkr activation.Replacement Of all four of these residues in pkr with alanines did not dramatically affect kinase activity in vitro or in yeast saccharomyces cerevisiae.However, when coupled with mutations of serine 242 and threonines 255 and 258 in the central region, these mutations increased pkr protein expression in mammalian cells, consistent with diminished kinase activity.

EIF2AK2 up-regulates the activity of EIF2AK2 by phosphorylation at Tyr101 (EGLSMGNyIGLINRI), Tyr293 (HRIDGKTyVIKRVKY), Tyr162 (QLAAKLAyLQILSEE), Thr446 (LKNDGKRtRSKGTLR), Thr451 (KRTRSKGtLRYMSPE).
  Evidence (PMID 16373505; in vitro): PKR autophosphorylates on Y101, Y162, and Y293 in vitro. Site-specific tyrosine phosphorylation is essential for efficient dsRNA-binding, dimerization, kinase activation and eIF2alpha phosphorylation of PKR.
  Evidence (PMID 11337501; Saccharomyces cerevisiae): Trans-autophosphorylation of Thr-446 and Thr-451 by the two kinase moieties in a PKR dimer. autophosphorylation in the activation loop would promote proper alignment of key catalytic residues, or the correct orientation of the two lobes of the PKR kinase domain, required for substrate binding or phosphoryl transfer
  Evidence (PMID 16373505; Homo sapiens, HT-1080 cell): PKR autophosphorylates on Y101, Y162, and Y293. The introduction of the Y293F mutation causes significant defects in PKR autophosphorylation and eIF2α phosphorylation, providing evidence for a critical function of this phosphorylated residue.
  Evidence (PMID 11337501; Homo sapiens, HeLa cell): Taken together, our findings support the idea that binding of pkr to dsrna increases autophosphorylation in the activation loop of the kinase domain (fig. 9). Because dsrna binding promotes dimerization, this would facilitate trans-autophosphorylation of thr-446 and thr-451 by the two kinase moieties in a pkr dimer
  Evidence (PMID 16373505; Homo sapiens, HT-1080 cell): PKR autophosphorylates on Y101, Y162, and Y293. unctional characterization of Y101F and Y162F mutants revealed that phosphorylation at these sites is needed for efficient dsRNA binding and kinase dimerization and activation.

EIF2AK2 down-regulates EIF2S1 by phosphorylation at Ser52 (MILLSELsRRRIRSI).
  Evidence (PMID 16179259; Homo sapiens): The antiviral protein kinase pkr inhibits protein synthesis by phosphorylating the translation initiation factor eif2alpha on ser51the protein kinases pkr, hri, perk, and gcn2 specifically phosphorylate ser51 on the _ subunit of the translation initiation factor eif2, a gtp binding protein that delivers the initiator methionyl-trna to the small ribosomal subunit in the first step of translation initiation. Phosphorylation of eif2_ converts eif2 from a substrate to an inhibitor of its gdp-gtp exchange factor eif2b, thereby blocking protein synthesis

EIF2AK2 down-regulates the activity of EIF2S1 by phosphorylation.
  Evidence (PMID 31226023; Homo sapiens): Besides PERK, eIF2α can also be phosphorylated by three other kinases: heme-regulated inhibitor kinase (HRI), general control nonderepressible 2 (GCN2), and PKR. PKR is an interferon-stimulated gene (ISG) activated by binding of double-stranded RNA (dsRNA), a common intermediate during the replication of DNA and RNA viruses. Together, these four eIF2α kinases and their convergent downstream signaling pathways are known as the integrated stress response (ISR)

DDIT3 (DNA damage-inducible transcript 3 protein) up-regulates Apoptosis (phenotype) (indirect).
  Evidence (PMID 31226023; Homo sapiens): ATF4 also induces another bZIP protein C/EBP-homologous protein (CHOP), which is responsible for triggering apoptosis in cells under prolonged ER stress. ATF4 and CHOP further induce growth arrest and DNA damage–inducible protein 34 (GADD34),a regulatory subunit of protein phosphatase 1 (PP1) that dephosphorylates eIF2α. This negative feedback mechanism enables protein synthesis to resume after resolution of ER stress.

DDIT3 increases the expression of PPP1R15A by transcriptional regulation.
  Evidence (PMID 31226023; Homo sapiens): ATF4 also induces another bZIP protein C/EBP-homologous protein (CHOP), which is responsible for triggering apoptosis in cells under prolonged ER stress. ATF4 and CHOP further induce growth arrest and DNA damage–inducible protein 34 (GADD34),a regulatory subunit of protein phosphatase 1 (PP1) that dephosphorylates eIF2α. This negative feedback mechanism enables protein synthesis to resume after resolution of ER stress.

EIF2AK3 (Eukaryotic translation initiation factor 2-alpha kinase 3) up-regulates EIF2AK3 by phosphorylation at Tyr619 (NKVDDCNyAIKRIRL).
  Evidence (PMID 17998206; Homo sapiens): We show that perk is capable of autophosphorylating on tyrosine residues in vitro and in vivo. We further show that tyrosine 615, which is embedded in a highly conserved region of the kinase domain of perk, is essential for autocatalytic activity.

EIF2AK3 down-regulates the activity of EIF2S1 by phosphorylation at Ser52 (MILLSELsRRRIRSI).
  Evidence (PMID 31226023; Homo sapiens): Activated PERK phosphorylates the α subunit of eukaryotic initiation factor 2 (eIF2α), which inhibits the conversion of inactive GDP-bound eIF2α back to the active GTP-bound form, thereby suppressing translation initiation.
  Evidence (PMID 30070006; Homo sapiens): The integrated stress response is characterized by the phosphorylation of eukaryotic initiation factor-2α (eIF2α) on serine 51 by one out of four specific kinases (EIF2AK1 to 4)
  Evidence (PMID 25660019; Homo sapiens): We now demonstrate a major role for Rheb in inhibiting protein synthesis by enhancing the phosphorylation of eIF2α by protein kinase-like ER kinase (PERK).

EIF2AK3 up-regulates the quantity of PPP1R15A by transcriptional regulation.
  Evidence (PMID 11381086; Homo sapiens): GADD34 induction in the UPR was dependent on the activity of the ER stress–inducible eIF2α kinase PERK

EIF2AK3 down-regulates EIF2S1 by phosphorylation at Ser52 (MILLSELsRRRIRSI).
  Evidence (PMID 17998206; Homo sapiens): The endoplasmic reticulum (er)-resident protein kinase perk attenuates protein synthesis in response to er stress through the phosphorylation of translation initiation factor eif2_ at serine 51 / a modification that blocks initiation

40S cytosolic small ribosomal subunit (complex: RPS17, RPSA, RPS2, RPS4Y1, RPS3, RPS12, RPS19, RPS27, RPS9, RPS5, RPS10, RPS20, RPS3A, RPS7, RPS8, RPS15A, RPS16, RPS14, RPS23, RPS18, RPS29, RPS13, RPS11, RPS4X, RPS6, RPS15, RPS24, RPS25, RPS26, RPS28, FAU, RPS27A, RPS21, RPS27L, RPS4Y2) up-regulates Protein_synthesis (phenotype) (indirect).
  Evidence (PMID 25901680): Ribosomes are translational machineries that catalyse protein synthesis.

PPP1R15A (Protein phosphatase 1 regulatory subunit 15A) up-regulates the activity of PPP1CC by binding.
  Evidence (PMID 27629041; Homo sapiens): Dephosphorylation of eIF2α is central to ISR signal termination to restore protein synthesis and normal cell functioning 15. It is mediated by protein phosphatase 1 (PP1) complex that recruits a PP1 catalytic subunit (PP1c) and one of the two regulatory subunits. In mammals, phosphatase activity is regulated by either PPP1R15A (also known as growth arrest and DNA damage‐inducible protein, GADD34), which is induced as part of the ISR. the GADD34–PP1 complex acts as an important negative feedback loop to restore protein synthesis once the ER stress has been resolved, and as such aids in cell survival

PPP1R15A up-regulates PPP1CC by binding.
  Evidence (PMID 14718519; Homo sapiens): We found smad7 interacts with growth arrest and dna damage protein, gadd34, a regulatory subunit of the protein phosphatase 1 (pp1) holoenzyme, which subsequently recruits catalytic subunit of pp1 (pp1c) to dephosphorylate tbetari.

PPP1R15A up-regulates PPP1CC by relocalization.
  Evidence (PMID 14718519; Homo sapiens): We found smad7 interacts with growth arrest and dna damage protein, gadd34, a regulatory subunit of the protein phosphatase 1 (pp1) holoenzyme, which subsequently recruits catalytic subunit of pp1 (pp1c) to dephosphorylate t?RI.

EIF2S1 (Eukaryotic translation initiation factor 2 subunit 1) up-regulates Protein_synthesis (phenotype) (indirect).
  Evidence (PMID 31226023; Homo sapiens): Activated PERK phosphorylates the α subunit of eukaryotic initiation factor 2 (eIF2α), which inhibits the conversion of inactive GDP-bound eIF2α back to the active GTP-bound form, thereby suppressing translation initiation.The resulting global attenuation of protein synthesis reduces the ER protein influx and allows the ER to reprogram for preferential expression of UPR genes.
  Evidence (PMID 11381086; Homo sapiens): Translation initiation is inhibited in cells exposed to different stressful conditions. The phosphorylation of the α subunit of eukaryotic translation initiation factor 2 (eIF2α) plays an important role in this stereotyped response, and is mediated by distinct kinases that are activated by specific stress signals. When phosphorylated on serine 51, eIF2α binds to and inhibits the guanine nucleotide exchange factor, eIF2B. The latter is required for the formation of the eukaryotic translational preinitiation complexes, and its sequestration in an inactive complex with phosphorylated eIF2α inhibits the initiation step of protein synthesis.

EIF2S1 increases the expression of ATF4 by transcriptional regulation (indirect).
  Evidence (PMID 24714526; Homo sapiens): Reduction of globin inclusions and induction of ATF4 and HbF by the HRI-eIF2αP signaling provide strong bases for targeting this pathway for novel pharmaceutical therapy of hemoglobinopathy.

EIF2S1 down-regulates the quantity of ATF4 by transcriptional regulation.
  Evidence (PMID 27629041; Homo sapiens): ER stress, viral infection, and other cellular stress signals activate PERK, PKR, HRI, and GCN2 kinases that converge on phosphorylation of eIF2alpha, the core of ISR. This leads to global attenuation of Cap dependent translation while concomitantly initiates the preferential translation of ISR specific mRNAs, such as ATF4. ATF4 is the main effector of the ISR. eIF2alpha phosphorylation causes a reduction in global protein synthesis while allowing the translation of selected genes including activating transcription factor 4 (ATF4), aiding cell survival and recovery

JNK (protein family: MAPK8, MAPK9, MAPK10) up-regulates Apoptosis (phenotype) (indirect).
  Evidence (PMID 18931691; Homo sapiens): JNKs activate apoptotic signaling by the upregulation pro-apoptotic genes via the transactivation of specific transcription factors or by directly modulating the activities of mitochondrial pro- and anti-apoptotic proteins through distinct phosphorylation events.

Unfolded_Proteins (stimulus) up-regulates ERN1 (indirect).
  Evidence (PMID 31226023; Homo sapiens): Besides being activated like PERK via dissociation of GRP78, IRE1 is also activated by direct binding of the unfolded protein to its N-terminal luminal domain

Unfolded_Proteins (stimulus) down-regulates HSPA5 (indirect).
  Evidence (PMID 31226023; Homo sapiens): In the stressed ER, protein chaperone GRP78 binds to unfolded proteins and dissociates from the luminal domain of PERK, leading to oligomerization and activation of PERK by autophosphorylation.

ATF4 (Cyclic AMP-dependent transcription factor ATF-4) represses the expression of HSPA5 by transcriptional regulation (indirect).
  Evidence (PMID 16205636; Homo sapiens): Suppression of ATF4 expression by small interfering RNA (siRNA) partially inhibited the celecoxib-dependent upregulation of GRP78.

ATF4 increases the expression of DDIT3 by transcriptional regulation.
  Evidence (PMID 31226023; Homo sapiens): ATF4 also induces another bZIP protein C/EBP-homologous protein (CHOP), which is responsible for triggering apoptosis in cells under prolonged ER stress. ATF4 and CHOP further induce growth arrest and DNA damage–inducible protein 34 (GADD34),a regulatory subunit of protein phosphatase 1 (PP1) that dephosphorylates eIF2α. This negative feedback mechanism enables protein synthesis to resume after resolution of ER stress.

ATF4 increases the expression of PPP1R15A by transcriptional regulation.
  Evidence (PMID 31226023; Homo sapiens): ATF4 also induces another bZIP protein C/EBP-homologous protein (CHOP), which is responsible for triggering apoptosis in cells under prolonged ER stress. ATF4 and CHOP further induce growth arrest and DNA damage–inducible protein 34 (GADD34),a regulatory subunit of protein phosphatase 1 (PP1) that dephosphorylates eIF2α. This negative feedback mechanism enables protein synthesis to resume after resolution of ER stress.

PPP1CC (Serine/threonine-protein phosphatase PP1-gamma catalytic subunit) up-regulates the activity of EIF2S1 by dephosphorylation.
  Evidence (PMID 27629041; Homo sapiens): Dephosphorylation of eIF2α is central to ISR signal termination to restore protein synthesis and normal cell functioning. It is mediated by protein phosphatase 1 (PP1) complex that recruits a PP1 catalytic subunit (PP1c) and one of the two regulatory subunits. In mammals, phosphatase activity is regulated by either PPP1R15A (also known as growth arrest and DNA damage‐inducible protein, GADD34), which is induced as part of the ISR. the GADD34–PP1 complex acts as an important negative feedback loop to restore protein synthesis once the ER stress has been resolved, and as such aids in cell survival

Genes: ATF4, ATF6, DDIT3, DIS3L, E, EIF2AK2, EIF2AK3, EIF2S1, ERN1, EXOSC1, EXOSC10, EXOSC2, EXOSC3, EXOSC4, EXOSC5, EXOSC6, EXOSC7, EXOSC8, EXOSC9, FAU, HSPA5, MAPK10, MAPK8, MAPK9, PPP1CC, PPP1R15A, RPS10, RPS11, RPS12, RPS13, RPS14, RPS15, RPS15A, RPS16, RPS17, RPS18, RPS19, RPS2, RPS20, RPS21, RPS23, RPS24, RPS25, RPS26, RPS27, RPS27A, RPS27L, RPS28, RPS29, RPS3, RPS3A, RPS4X, RPS4Y1, RPS4Y2, RPS5, RPS6, RPS7, RPS8, RPS9, RPSA, S, XBP1, rep

Pathway: SARS-CoV ER STRESS
SIGNOR pathway: SIGNOR-SCUPView

Coronavirus uses endoplasmic reticulum (ER) as a site for synthesis and processing of viral proteins. During HCoV infection, viral structural proteins, in particular the S glycoprotein, are produced in massive amounts saturating the ER folding capacity. Thus, unfolded proteins accumulate in the ER triggering an unfolded protein response (UPR). The UPR is mediated by three ER-resident transmembrane proteins PKR-like ER kinase (PERK), activating transcription factor 6 (ATF6), and inositol-requiring enzyme 1 (IRE-1) and alleviates the stress both by globally attenuating translation and by up-regulating genes facilitating protein folding and degradation.